# Avermectin B1a monosaccharide + dTDP-L-oleandrose <=> Avermectin B1a + dTDP
KEGG reaction R06489

## Equation
Avermectin B1a monosaccharide + dTDP-L-oleandrose <=> Avermectin B1a + dTDP

## Compounds
  dTDP (C00363, C10H16N2O11P2)
  dTDP-L-oleandrose (C11921, C17H28N2O14P2)
  Avermectin B1a monosaccharide (C11981, C41H60O11)
  Avermectin B1a (C11983, C48H72O14)

## Substrate-product pairs
  dTDP / dTDP-L-oleandrose (RC00005)
  Avermectin B1a monosaccharide / Avermectin B1a (RC00049)

## Pathways
  Biosynthesis of 12-, 14- and 16-membered macrolides (map00522)
  Metabolic pathways (map01100)
  Biosynthesis of secondary metabolites (map01110)

## Modules
  Avermectin biosynthesis, 2-methylbutanoyl-CoA/isobutyryl-CoA => 6,8a-Seco-6,8a-deoxy-5-oxoavermectin 1a/1b aglycone => avermectin A1a/B1a/A1b/B1b (M00777)

## Enzymes
  (EC 2.4.1.-)

## Orthologs
  dTDP-L-oleandrosyltransferase (aveBI, K14375)

## Comment
  glycosyl transferase,AveB1
